Organism: Oryctolagus cuniculus
Source: PhosphoSitePlus regulatory sites

Modified sites with a known effect (2):
- T36 phosphorylation: YSHYKQAtVGDVNTE | domain ACBP | function: molecular association, regulation | protein binding: GABRA1 (induced) | PMID 18194441
- T42 phosphorylation: ATVGDVNtERPGMLD | domain ACBP | function: molecular association, regulation | protein binding: GABRA1 (induced) | PMID 18194441

Protein: DBI (diazepam binding inhibitor, acyl-CoA binding protein)
Protein type: Lipid-binding
UniProt: Q8WN94
